Organism: Homo sapiens
Source: TRRUST v2
Content: regulatory links found by sentence-based text mining and checked by hand

Activated targets (3):
- CDKN1A (cyclin dependent kinase inhibitor 1A): PMID 22387547
- BAX (BCL2 associated X, apoptosis regulator): PMID 22387547
- TP53 (tumor protein p53): PMID 22387547

Repressed targets (2):
- BCL2 (BCL2 apoptosis regulator): PMID 22387547
- LAMTOR5 (late endosomal/lysosomal adaptor, MAPK and MTOR activator 5): PMID 22387547

Targets, direction not stated (3):
- CPD (carboxypeptidase D): PMID 12713809
- E2F1 (E2F transcription factor 1): PMID 9400991
- XPA (XPA, DNA damage recognition and repair factor): PMID 24953096

Transcription factor: ERCC2 (ERCC excision repair 2, TFIIH core complex helicase subunit)
